Ortholog: troponin I, cardiac muscle
KEGG ortholog K12044
Symbol: TNNI3

## Pathways
  cAMP signaling pathway (map04024)
  Cardiac muscle contraction (map04260)
  Adrenergic signaling in cardiomyocytes (map04261)
  Motor proteins (map04814)
  Cytoskeleton in muscle cells (map04820)
  Hypertrophic cardiomyopathy (map05410)
  Dilated cardiomyopathy (map05414)
  Diabetic cardiomyopathy (map05415)

## Diseases
  Hypertrophic cardiomyopathy (H00292)
  Dilated cardiomyopathy (H00294)
  Restrictive cardiomyopathy (H01219)

## Functional classification
  KEGG Orthology (KO) > Brite Hierarchies > Protein families: signaling and cellular processes > Cytoskeleton proteins
  Cytoskeleton proteins > Eukaryotic cytoskeleton proteins > Actin filaments / Microfilaments > Actin-binding proteins > Troponins

## Genes in model organisms
  Homo sapiens (human): TNNI3
  Mus musculus (house mouse): Tnni3
  Rattus norvegicus (rat): Tnni3

## Cross-references
  GO: 0030172 0031014

## References
  Rani DS et al. High prevalence of Arginine to Glutamine Substitution at 98, 141 and 162 positions in Troponin I (TNNI3) associated with hypertrophic cardiomyopathy among Indians. BMC Med Genet 13:69 (2012) doi:10.1186/1471-2350-13-69
  Vallins WJ et al. Molecular cloning of human cardiac troponin I using polymerase chain reaction. FEBS Lett 270:57-61 (1990) PMID:2226790
